Participants:
- menaquinone-4: CHEBI:78277; formula C31H40O2, charge 0; SMILES CC(C)=CCC/C(C)=C/CC/C(C)=C/CC/C(C)=C/CC1=C(C)C(=O)c2ccccc2C1=O
- NADH [NADH(2−)]: CHEBI:57945; formula C21H27N7O14P2, charge -2; SMILES NC(=O)C1=CN([C@@H]2O[C@H](COP(=O)([O-])OP(=O)([O-])OC[C@H]3O[C@@H](n4cnc5c(N)ncnc54)[C@H](O)[C@@H]3O)[C@@H](O)[C@H]2O)C=CC1
- H(+) [hydron]: CHEBI:15378; formula H, charge 1; SMILES [H+]
- menaquinol-4: CHEBI:193091; formula C31H42O2, charge 0; SMILES CC(C)=CCC/C(C)=C/CC/C(C)=C/CC/C(C)=C/Cc1c(C)c(O)c2ccccc2c1O
- NAD(+) [NAD(1−)]: CHEBI:57540; formula C21H26N7O14P2, charge -1; SMILES NC(=O)c1ccc[n+]([C@@H]2O[C@H](COP(=O)([O-])OP(=O)([O-])OC[C@H]3O[C@@H](n4cnc5c(N)ncnc54)[C@H](O)[C@@H]3O)[C@@H](O)[C@H]2O)c1
Reaction SMILES (left to right): CC(C)=CCC/C(C)=C/CC/C(C)=C/CC/C(C)=C/C/C1=C(\C)C(=O)C2=CC=CC=C2C1=O.NC(=O)C1=CN([C@@H]2O[C@H](COP(=O)([O-])OP(=O)([O-])OC[C@H]3O[C@@H](N4C=NC5=C4N=CN=C5N)[C@H](O)[C@@H]3O)[C@@H](O)[C@H]2O)C=CC1.[H+]>>CC(C)=CCC/C(C)=C/CC/C(C)=C/CC/C(C)=C/CC1=C(\O)C2=CC=CC=C2/C(O)=C\1C.NC(=O)C1=CC=C[N+]([C@@H]2O[C@H](COP(=O)([O-])OP(=O)([O-])OC[C@H]3O[C@@H](N4C=NC5=C4N=CN=C5N)[C@H](O)[C@@H]3O)[C@@H](O)[C@H]2O)=C1
Status: approved, chemically balanced.

Enzymes curated in Swiss-Prot (3 proteins, 3 organisms):
- Homo sapiens (Human): AIFM2, Ferroptosis suppressor protein 1 (Q9BRQ8; physiological direction left-to-right; experimental; PMID:35922516)
- Bos taurus (Bovine): AIFM2, Ferroptosis suppressor protein 1 (A5PJM4; physiological direction left-to-right; by similarity)
- Mus musculus (Mouse): Aifm2, Ferroptosis suppressor protein 1 (Q8BUE4; physiological direction left-to-right; by similarity)

Literature: PMID:35922516

These participants make up RHEA:74079: menaquinone-4 + NADH + H(+) = menaquinol-4 + NAD(+)
Gene Ontology function: GO:0050136 NADH dehydrogenase (quinone) (non-electrogenic) activity
Specific form of: a quinone + NADH + H(+) = a quinol + NAD(+) (RHEA:46160)
